Target: TEA domain transcription factor 1
Class: protein
Family: TEAD (transcriptional enhanced associate domain) transcription factors
Genes: human TEAD1; mouse Tead1; rat Tead1

Ligands:
1. GNE-7883 (inhibitor, binding; pIC50 7.3; human; PMID 37277530)
2. GNE-7883 (inhibitor, binding; pIC50 7.4; human; PMID 37277530)
3. IAG933 (inhibitor, binding; human; PMID 38565920)
4. ODM-212 (inhibitor, inhibition; pIC50 7.3; human)